Curated chemical-gene interactions, Comparative Toxicogenomics Database
Organism: Homo sapiens

The compound binds to protein:
- LTB4R (PMID 11006272)

Compound: U 75302 (MeSH C062137)
